dihydroxydeoxyflexixanthin (cpd33505) in ModelSEED biochemistry

formula C40H56O3, charge 0, mass 584.881; SMILES CC1=C(/C=C/C(C)=C/C=C/C(C)=C/C=C/C=C(C)/C=C/C=C(C)/C=C/C=C(C)/C=C/CC(C)(C)O)C(C)(C)CCC1(O)O; InChIKey SFZACTCLEZQAIE-BOBWQXBNSA-N

MetaCyc CPD-20676

Formed in:
- O2 + Donor-H2 + hydroxydeoxyflexixanthin <=> H2O + Acceptor + dihydroxydeoxyflexixanthin (rxn47549)
Consumed in:
- dihydroxydeoxyflexixanthin => H2O + deoxyflexixanthin (rxn47688)